Caption: Impact of 14 days of circadian disruption on mammary gland transcriptome signatures of late gestation dry dairy cows. Functional annotation and pathway analysis of the 862 genes differentially expressed in mammary tissue between control (CON, n = 6) and phase-shifted (PS, n = 6) treated cows at P < 0.05 found that genes downregulated (green) by circadian rhythm disruption enriched categories related to oxidative phosphorylation, fatty acid transport and metabolism, remodeling and deposition of the extracellular matrix (ECM), immune response, and associated with the lysosome. Also, downregulated in PS cows were the β-adrenergic receptors, ADRB2 and ADRB3. Whereas genes that were upregulated (red) in PS cattle enriched RNA processing, markers of differentiation, and cell cycle.
Paper: Transcriptome analysis reveals disruption of circadian rhythms in late gestation dairy cows may increase risk for fatty liver and reduced mammary remodeling. Theresa Casey, et al. Physiol Genomics. 2021 Nov 1;53(11):441-455. PMC8616597, F4
Pathway figure: Transcriptome analysis reveals disruption of circadian rhythms in late gestation dairy cows may increase risk for fatty liver and reduced mammary remodeling
